Purine and Pyrimidine Biosynthesis in Escherichia coli
Subsystem of Feist2007_EcMetabol_flux2 (BioModels MODEL3023641273), a genome-scale metabolic model of Escherichia coli. It holds 24 reactions and 22 genes.

1. phosphoribosylaminoimidazole carboxylase mutase rxn, EC 5.4.99.18
   5 amino 1 5 phospho D ribosyl imidazole 4 carboxylate <-> 5 phosphoribosyl 5 carboxyaminoimidazole  (cytosol)
   Genes: purE

2. aspartate carbamoyltransferase, EC 2.1.3.2
   L Aspartate + Carbamoyl phosphate -> N Carbamoyl L aspartate + H + Phosphate  (cytosol)
   Genes: pyrI and pyrB

3. dihydroorotase, EC 3.5.2.3
   S Dihydroorotate + H2O <-> N Carbamoyl L aspartate + H  (cytosol)
   Genes: pyrC

4. CTP synthase glutamine, EC 6.3.4.2
   ATP + L Glutamine + H2O + UTP -> ADP + CTP + L Glutamate + 2 H + Phosphate  (cytosol)
   Genes: pyrG

5. dihydoorotic acid dehydrogenase quinone8, EC 1.3.3.1
   S Dihydroorotate + Ubiquinone 8 -> Orotate + Ubiquinol 8  (cytosol)
   Genes: pyrD

6. orotate phosphoribosyltransferase, EC 2.4.2.10
   Orotidine 5 phosphate + Diphosphate <-> Orotate + 5 Phospho alpha D ribose 1 diphosphate  (cytosol)
   Genes: pyrE

7. glutamine phosphoribosyldiphosphate amidotransferase, EC 2.4.2.14
   L Glutamine + H2O + 5 Phospho alpha D ribose 1 diphosphate -> L Glutamate + Diphosphate + 5 Phospho beta D ribosylamine  (cytosol)
   Genes: purF

8. phosphoribosylglycinamide synthase, EC 6.3.4.13
   ATP + Glycine + 5 Phospho beta D ribosylamine <-> ADP + N1 5 Phospho D ribosyl glycinamide + H + Phosphate  (cytosol)
   Genes: purD

9. phosphoribosylglycinamide formyltransferase, EC 2.1.2.2
   10 Formyltetrahydrofolate + N1 5 Phospho D ribosyl glycinamide <-> N2 Formyl N1 5 phospho D ribosyl glycinamide + H + 5 6 7 8 Tetrahydrofolate  (cytosol)
   Genes: purN

10. phosphoribosylformylglycinamidine synthase, EC 6.3.5.3
   ATP + N2 Formyl N1 5 phospho D ribosyl glycinamide + L Glutamine + H2O -> ADP + 2 Formamido N1 5 phospho D ribosyl acetamidine + L Glutamate + H + Phosphate  (cytosol)
   Genes: purL

11. phosphoribosylaminoimidazole synthase, EC 6.3.3.1
   ATP + 2 Formamido N1 5 phospho D ribosyl acetamidine -> ADP + 5 amino 1 5 phospho D ribosyl imidazole + 2 H + Phosphate  (cytosol)
   Genes: purM

12. phosphoribosylaminoimidazole carboxylase, EC 6.3.4.18
   5 amino 1 5 phospho D ribosyl imidazole + ATP + Bicarbonate -> 5 phosphoribosyl 5 carboxyaminoimidazole + ADP + H + Phosphate  (cytosol)
   Genes: purK

13. phosphoribosylaminoimidazolecarboxamide formyltransferase, EC 2.1.2.3
   10 Formyltetrahydrofolate + 5 Amino 1 5 Phospho D ribosyl imidazole 4 carboxamide <-> 5 Formamido 1 5 phospho D ribosyl imidazole 4 carboxamide + 5 6 7 8 Tetrahydrofolate  (cytosol)
   Genes: purH

14. IMP cyclohydrolase, EC 3.5.4.10
   H2O + IMP <-> 5 Formamido 1 5 phospho D ribosyl imidazole 4 carboxamide  (cytosol)
   Genes: purH

15. GAR transformylase T, EC 2.1.2, 2.1.2.-
   ATP + Formate + N1 5 Phospho D ribosyl glycinamide -> ADP + N2 Formyl N1 5 phospho D ribosyl glycinamide + H + Phosphate  (cytosol)
   Genes: purT

16. dihydroorotic acid menaquinone 8, EC 1.3.3.1
   S Dihydroorotate + Menaquinone 8 -> Menaquinol 8 + Orotate  (cytosol)
   Genes: pyrD

17. orotidine 5 phosphate decarboxylase, EC 4.1.1.23
   H + Orotidine 5 phosphate -> CO2 + UMP  (cytosol)
   Genes: pyrF

18. phosphoribosylaminoimidazolesuccinocarboxamide synthase, EC 6.3.2.6
   5 amino 1 5 phospho D ribosyl imidazole 4 carboxylate + L Aspartate + ATP -> S 2 5 Amino 1 5 phospho D ribosyl imidazole 4 carboxamidosuccinate + ADP + H + Phosphate  (cytosol)
   Genes: purC

19. adenylosuccinate lyase, EC 4.3.2.2
   S 2 5 Amino 1 5 phospho D ribosyl imidazole 4 carboxamidosuccinate <-> 5 Amino 1 5 Phospho D ribosyl imidazole 4 carboxamide + Fumarate  (cytosol)
   Genes: purB

20. adenylsuccinate lyase, EC 4.3.2.2
   N6 1 2 Dicarboxyethyl AMP <-> AMP + Fumarate  (cytosol)
   Genes: purB

21. adenylosuccinate synthase, EC 6.3.4.4
   L Aspartate + GTP + IMP -> N6 1 2 Dicarboxyethyl AMP + GDP + 2 H + Phosphate  (cytosol)
   Genes: purA

22. GMP reductase, EC 1.7.1.7
   GMP + 2 H + Nicotinamide adenine dinucleotide phosphate reduced -> IMP + NADP+ + Ammonium  (cytosol)
   Genes: guaC

23. IMP dehydrogenase, EC 1.1.1.205
   H2O + IMP + NAD+ -> H + Nicotinamide adenine dinucleotide reduced + Xanthosine 5 phosphate  (cytosol)
   Genes: guaB

24. GMP synthase, EC 6.3.5.2
   ATP + L Glutamine + H2O + Xanthosine 5 phosphate -> AMP + L Glutamate + GMP + 2 H + Diphosphate  (cytosol)
   Genes: guaA